KATNAL1 (katanin p60 subunit A-like 1)
Signalling relations curated in SPIKE. Organism: Homo sapiens.

- Interacts with: COX17 (IP) [PMID 16189514]